Drug: Jujube seed (JP18)
KEGG drug D06734

Properties
  Source: Zizyphus jujuba
  Component: Spinosin, Isospinosin, Zizybeoside I, Zizybeoside II, Protojujuboside A, Protojujuboside B, Protojujuboside B1, Jujuboside A, Jujuboside B, Jujuboside C, 6''-Feruloylspinosin, Puerarin, Swertisin, Betulinic acid, Betulin, 6''-Feruloylisospinosin, Ebelin lactone, Apigenin-6-C-beta-D-glucopyranoside, Acetyljujuboside B, Isovitexin-2''-O-beta-D-glucopyranoside

Efficacy
  Sedative

Classification
  Therapeutic category of drugs in Japan > 5  Crude drugs and Chinese medicine formulations > 51  Crude drugs > 510  Crude drugs > 5100  Crude drugs
  Risk category of Japanese OTC drugs > Third-class OTC drugs > Crude drugs > Jujube seed
  Traditional Chinese Medicine in Japan > Crude drugs > Drugs for Qi > Sedative drugs
  Crude drugs > Dicot plants: rosids > Rhamnaceae (buckthorn family)
  Drugs listed in the Japanese Pharmacopoeia > Crude drugs

Comment
  Rhamnaceae (buckthorn family) Jujube seed
  Major component: Zizybeoside
  Therapeutic category: 5100
  Product: D06734<JP>

Cross-references
  PubChem: 47208385
